EC 1.14.14.41: (E)-2-methylbutanal oxime monooxygenase (BRENDA)
Synonyms: CYP71E7
MetaCyc pathways: linamarin biosynthesis; lotaustralin biosynthesis

Protein in Manihot esculenta: CYP71E7 (Q6XQ14) [Kannangara 2011, Jorgensen 2011]
Substrates and products in Manihot esculenta: (E)-2-methylbutanal oxime -> (Z)-2-methylbutanal oxime [Jorgensen 2011]; (E)-2-methylbutanal oxime + [reduced NADPH-hemoprotein reductase] + O2 -> 2-hydroxy-2-methylbutanenitrile + [oxidized NADPH-hemoprotein reductase] + 2 H2O (i.e. isoleucine-derived oxime; product: overall reaction) [Jorgensen 2011]; (E)-2-methylpropanal oxime -> (Z)-2-methylpropanal oxime [Jorgensen 2011]; (E)-2-methylpropanal oxime + [reduced NADPH-hemoprotein reductase] + O2 -> 2-hydroxy-2-methylpropanenitrile + [oxidized NADPH-hemoprotein reductase] + 2 H2O (i.e. valine-derived oxime; product: overall reaction) [Jorgensen 2011]; (Z)-2-methylbutanal oxime -> 2-methylbutanenitrile + H2O [Jorgensen 2011]; (Z)-2-methylpropanal oxime -> 2-methylpropanenitrile + H2O [Jorgensen 2011]; 2-methylbutanenitrile + [reduced NADPH-hemoprotein reductase] + O2 -> 2-hydroxy-2-methylbutanenitrile + [oxidized NADPH-hemoprotein reductase] + H2O [Jorgensen 2011]; 2-methylpropanenitrile + [reduced NADPH-hemoprotein reductase] + O2 -> 2-hydroxy-2-methylpropanenitrile + [oxidized NADPH-hemoprotein reductase] + H2O [Jorgensen 2011]; CYP71E7 exhibits low specificity for the side chain of the substrate and catalyzes the conversion of aliphatic and aromatic oximes [Jorgensen 2011]; N-hydroxy-2-(4-hydroxypheny)-lethanimine + [reduced NADPH-hemoprotein reductase] + O2 -> (4-hydroxyphenyl)acetonitrile + [oxidized NADPH-hemoprotein reductase] + 2 H2O (i.e. phenylalanine-derived oxime; product: overall reaction) [Jorgensen 2011]; N-hydroxy-2-phenylethanimine + [reduced NADPH-hemoprotein reductase] + O2 -> phenylacetonitrile + [oxidized NADPH-hemoprotein reductase] + 2 H2O (i.e. phenylalanine-derived oxime; product: overall reaction) [Jorgensen 2011]
Cofactors in Manihot esculenta: heme [Jorgensen 2011]
Inhibitors (-) in Manihot esculenta: n-octylamine (competitive) [Jorgensen 2011]
KM in Manihot esculenta: 0.021 mM for (E)-2-methylbutanal oxime (pH 7.9, 28°C) [Jorgensen 2011]
kcat in Manihot esculenta: 0.02 s-1 for N-hydroxy-2-phenylethanimine (pH 7.9, 28°C) [Jorgensen 2011]; 0.13 s-1 for N-hydroxy-2-(4-hydroxypheny)-lethanimine (pH 7.9, 28°C) [Jorgensen 2011]; 0.28 s-1 for (E)-2-methylbutanal oxime (pH 7.9, 28°C) [Jorgensen 2011]; 0.35 s-1 for (E)-2-methylpropanal oxime (pH 7.9, 28°C) [Jorgensen 2011]
Function in Manihot esculenta: physiological function (CYP71E7 is the oxime-metabolizing cytochrome P450 in the biosynthesis of lotaustralin and linamarin. Expression of CYP71E7 in yeast affords microsomes converting 2-methylpropanal oxime and 2-methylbutanal oxime to the corresponding cyanohydrins, which dissociate into acetone and 2-butanone, respectively, and hydrogen cyanide) [Jorgensen 2011]
Source tissue in Manihot esculenta: leaf (parenchyma cells of the first unfolded leaf. Uridine diphosphate glycosyltransferases UGT85K4 and UGT85K5 are co-expressed with CYP79D1 and CYP71E7 paralogs, which catalyze earlier steps in cyanogenic glucoside synthesis, in the cortex, xylem and phloem parenchyma, and in specific cells in the endodermis of the petiole of the first unfolded leaf) [Kannangara 2011]; mesophyll [Kannangara 2011]; phloem (uridine diphosphate glycosyltransferases UGT85K4 and UGT85K5 are co-expressed with CYP79D1 and CYP71E7 paralogs, which catalyze earlier steps in cyanogenic glucoside synthesis, in the cortex, xylem and phloem parenchyma, and in specific cells in the endodermis of the petiole of the first unfolded leaf) [Kannangara 2011]; xylem (uridine diphosphate glycosyltransferases UGT85K4 and UGT85K5 are co-expressed with CYP79D1 and CYP71E7 paralogs, which catalyze earlier steps in cyanogenic glucoside synthesis, in the cortex, xylem and phloem parenchyma, and in specific cells in the endodermis of the petiole of the first unfolded leaf) [Kannangara 2011]; endodermis (of nearly unfolded leaf) [Jorgensen 2011]; leaf (in nearly unfolded leaves, the CYP71E7 paralogs are preferentially expressed in specific cells in the endodermis and in most cells in the first cortex cell layer. In fully unfolded leaves, the expression is pronounced in the cortex cell layer just beside the epidermis and in specific cells in the vascular tissue cortex cells) [Jorgensen 2011]
Names used in Manihot esculenta: CYP71E7 [Kannangara 2011, Jorgensen 2011]

References:
[Kannangara 2011] Kannangara, R.; Motawia, M.S.; Hansen, N.K.; Paquette, S.M.; Olsen, C.E.; Moller, B.L.; Jorgensen, K. Characterization and expression profile of two UDP-glucosyltransferases, UGT85K4 and UGT85K5, catalyzing the last step in cyanogenic glucoside biosynthesis in cassava (2011), Plant J., 68, 287-301.
[Jorgensen 2011] Jorgensen, K.; Morant, A.V.; Morant, M.; Jensen, N.B.; Olsen, C.E.; Kannangara, R.; Motawia, M.S.; Moller, B.L.; Bak, S. Biosynthesis of the cyanogenic glucosides linamarin and lotaustralin in cassava: isolation, biochemical characterization, and expression pattern of CYP71E7, the oxime-metabolizing cytochrome P450 enzyme (2011), Plant Physiol., 155, 282-292.